Category: Cytokinetic bridge;Primary cilium
Organism: Homo sapiens
Source: HPA subcellular, additional location

Members (3):
- FAN1, RAB11FIP3, SLC12A4